Glycerol phosphate shuttle in Saccharomyces cerevisiae S288C
Subsystem of OptFlux repository model iIN800, a genome-scale metabolic model of Saccharomyces cerevisiae S288C. It holds 2 reactions.

1. Transport of sn-glycerol 3-phosphate, mitochondrial (U152_)
   sn-glycerol 3-phosphate_C3H9O6P [cytosol] => sn-glycerol 3-phosphate_C3H9O6P [mitochondria]

2. Transport of glycerone phosphate, mitochondrial (U151_)
   glycerone phosphate_C3H7O6P [mitochondria] => glycerone phosphate_C3H7O6P [cytosol]